Pathway: dUMP biosynthesis
Organism: Bacteroides fragilis (strain YCH46)

Class: Pyrimidine metabolism

Sub-pathway: dUMP from dCTP (dUTP route)
Step 2 of 2: Deoxyuridine 5'-triphosphate nucleotidohydrolase, gene dut (BF0324), UniProt Q64ZK3, EC 3.6.1.23
  dUTP + H2O = dUMP + diphosphate + H(+) [RHEA:10248]
  Cofactors: Mg(2+)
  Function: This enzyme is involved in nucleotide metabolism: it produces dUMP, the immediate precursor of thymidine nucleotides and it decreases the intracellular concentration of dUTP so that uracil cannot be incorporated into DNA.
  Evidence for the pathway: by sequence model
